a cyclic beta-1,2-glucan (cpd44008) in ModelSEED biochemistry

formula C108H180O90, charge 0, mass 2918.556; SMILES OC[C@H]1O[C@H]2O[C@H]3[C@H](O[C@H]4[C@H](O[C@H]5[C@H](O[C@H]6[C@H](O[C@H]7[C@H](O[C@H]8[C@H](O[C@H]9[C@H](O[C@H]%10[C@H](O[C@H]%11[C@H](O[C@H]%12[C@H](O[C@H]%13[C@H](O[C@H]%14[C@H](O[C@H]%15[C@H](O[C@H]%16[C@H](O[C@H]%17[C@H](O[C@H]%18[C@H](O[C@H]%19[C@H](O[C@@H]2[C@@H](O)[C@@H]1O)O[C@H](CO)[C@@H](O)[C@@H]%19O)O[C@H](CO)[C@@H](O)[C@@H]%18O)O[C@H](CO)[C@@H](O)[C@@H]%17O)O[C@H](CO)[C@@H](O)[C@@H]%16O)O[C@H](CO)[C@@H](O)[C@@H]%15O)O[C@H](CO)[C@@H](O)[C@@H]%14O)O[C@H](CO)[C@@H](O)[C@@H]%13O)O[C@H](CO)[C@@H](O)[C@@H]%12O)O[C@H](CO)[C@@H](O)[C@@H]%11O)O[C@H](CO)[C@@H](O)[C@@H]%10O)O[C@H](CO)[C@@H](O)[C@@H]9O)O[C@H](CO)[C@@H](O)[C@@H]8O)O[C@H](CO)[C@@H](O)[C@@H]7O)O[C@H](CO)[C@@H](O)[C@@H]6O)O[C@H](CO)[C@@H](O)[C@@H]5O)O[C@H](CO)[C@@H](O)[C@@H]4O)O[C@H](CO)[C@@H](O)[C@@H]3O; InChIKey WFKBCEWQWUJDDB-GVOKISLUSA-N

MetaCyc cyclic-beta-12-glucan

Formed in:
- UDP-glucose + a Cgs-linked beta-1,2-glucan <=> UDP + a cyclic beta-1,2-glucan (rxn57383)
- H2O [inside] + ATP [inside] + a cyclic beta-1,2-glucan [inside] => ADP [inside] + Phosphate [inside] + H+ [inside] + a cyclic beta-1,2-glucan [outside] (rxn58366)
- 2 CoA => 2 Succinyl-CoA + a cyclic beta-1,2-glucan (rxn60044)